Relations between molecules in a Homo sapiens pathway from PathBank.
The pairs below are inferred automatically from reactions and complexes. Any citations are for those, not for the pair itself.

- histamine affects HRH1 [PMID 2419744, 11238657, 12147327, 16354729, 18360087, 23333628].
- 1-phosphatidyl-1D-myo-inositol 4,5-bisphosphate is consumed under control of PLCB1 [PMID 11672421, 11752597, 15219998, 15343367, 17376402].
- 1-phosphatidyl-1D-myo-inositol 4,5-bisphosphate is used to produce 1D-myo-inositol 1,4,5-trisphosphate [PMID 7486687, 10579907, 11399424, 11672421, 11752597, 13678960 and 5 more]; 1,2-diacyl-sn-glycerol.
- PLCB1 controls production of 1D-myo-inositol 1,4,5-trisphosphate [PMID 1319997, 1328213, 1708307, 2558572, 3144974, 7683662 and 35 more]; 1,2-diacyl-sn-glycerol [PMID 1333955, 1374290, 1376928, 1599430, 1644792, 1705565 and 20 more].
- ITPR1 controls transport of the chemical calcium(2+) [PMID 1693919, 11413485, 12471263, 15545263, 16920709, 17429043 and 5 more].
- Found in complexes with one another: GNAQ, GNB1, GNG2, HRH1 [PMID 7972043, 9238069, 10518015, 15004227, 15782186, 16099817 and 3 more].
- GNAQ interacts with PLCB1 [PMID 11753430, 12193606, 16754659].
- NFKB1 interacts with PRKCB.

Genes (8): GNAQ, GNB1, GNG2, HRH1, ITPR1, NFKB1, PLCB1, PRKCB
Small molecules (5): 1,2-diacyl-sn-glycerol; 1-phosphatidyl-1D-myo-inositol 4,5-bisphosphate; 1D-myo-inositol 1,4,5-trisphosphate; calcium(2+); histamine

Pathway: Tritoqualine H1-Antihistamine Action